Chanoclavine-I aldehyde (cpd31069) in ModelSEED biochemistry

formula C16H19N2O, charge 1, mass 254.1419; SMILES C[NH2+][C@@H]1Cc2c[nH]c3cccc(c23)[C@H]1/C=C(\C)C=O; InChIKey XFKPUSAZRRAPSC-HEESEWQSSA-O

Synonyms: (4R,5R)-N-methyl-5-[(1E)-2-methyl-3-oxoprop-1-en-1-yl]-1,3,4,5-tetrahydrobenzo[cd]indol-4-aminium; (6R,7R)-N-methyl-7-[(1E)-2-methyl-3-oxoprop-1-en-1-yl]-2-azatricyclo[6.3.1.04,12]dodeca-1(11),3,8(12),9-tetraen-6-aminium

KEGG C20379; MetaCyc CPD-14459; ChEBI 71487

Formed in:
- NAD + Chanoclavine-I <=> NADH + H+ + Chanoclavine-I aldehyde (rxn40023, EC 1.1.1.332)
- NAD + chanoclavin <=> NADH + H+ + Chanoclavine-I aldehyde (rxn43395, EC 1.1.1.332)
Consumed in:
- NADPH + H+ + Chanoclavine-I aldehyde => NADP + (6R,7R)-N-methyl-7-(2-methyl-3-oxopropyl)-2-azatricyclo[6.3.1.04,12]dodeca-1(11),3,8(12),9-tetraen-6-aminium (rxn43254, EC 1.3.1.100)
- Chanoclavine-I aldehyde => H2O + 6,8-Dimethyl-6,7,8,9-tetradehydroergoline (rxn45161)